A compound

## Properties
- Formula: C16H12O5
- Exact mass: 284.0685
- Mol weight: 284.2635

## Classification
- Lipids > PK  Polyketides > PK13 Aromatic polyketides > PK1304 Anthracenes and phenanthrenes
- Phytochemical compounds > Polyketides > Anthraquinones > Anthraquinone type

This compound is Obtusifolin.
KEGG compound C17039

## Cross-references
- CAS: 477-85-0
- PubChem: 96023517
- ChEBI: 80880
- NIKKAJI: J2.459.934E
